Olfr279 (MGI:MGI:3030113)
GO-CAM causal activity model. Organism: Mus musculus.

Annotated activities:
- Or11m3 acts causally upstream of or within sensory perception of smell [PMID 14611657]
- Or11m3 acts causally upstream of or within G protein-coupled receptor signaling pathway [PMID 14611657]
- Or11m3 has olfactory receptor activity [PMID 14611657]
Other statements:
- Or11m3 (located in membrane) [PMID 14611657]